Relations of Homo sapiens PDE6D in Recon X, through Pathway Commons
The pairs below are inferred automatically from reactions and complexes. Any citations are for those, not for the pair itself.

PDE6D catalyses a step that follows the step catalysed by GUCY1A1 [PMID 1352257, 7601467, 7761400, 7777544, 7954658, 8786098 and 24 more]; GUCY1A2 [PMID 1352257, 7601467, 7761400, 7777544, 7954658, 8786098 and 24 more]; GUCY1B1 [PMID 1352257, 7601467, 7761400, 7777544, 7954658, 8786098 and 24 more]; GUCY1B2 [PMID 1352257, 7601467, 7761400, 7777544, 7954658, 8786098 and 24 more]; GUCY2C [PMID 1352257, 7601467, 7761400, 7777544, 7954658, 8786098 and 24 more]; GUCY2D [PMID 1352257, 7601467, 7761400, 7777544, 7954658, 8786098 and 24 more]; GUCY2F [PMID 1352257, 7601467, 7761400, 7777544, 7954658, 8786098 and 24 more]; NPR1 [PMID 1352257, 7601467, 7761400, 7777544, 7954658, 8786098 and 24 more].
PDE6D catalyses a step that precedes the step catalysed by AKR1A1 [PMID 8786098, 8884271, 9210593, 9419816, 9624146, 9716380 and 12 more]; AKR1B1 [PMID 8786098, 8884271, 9210593, 9419816, 9624146, 9716380 and 12 more]; GMPR [PMID 8188226, 8786098, 8884271, 9210593, 9419816, 9624146 and 12 more]; GMPR2 [PMID 8188226, 8786098, 8884271, 9210593, 9419816, 9624146 and 12 more]; GUK1 [PMID 8786098, 8884271, 9210593, 9419816, 9624146, 9716380 and 10 more]; NT5C2 [PMID 8450671, 8786098, 8884271, 9210593, 9419816, 9624146 and 11 more].
PDE6D controls consumption of 3',5'-cyclic GMP(1-) [PMID 8786098, 8884271, 9210593, 9419816, 9624146, 9716380 and 10 more].
PDE6D controls production of guanosine 5'-monophosphate(2-) [PMID 8786098, 8884271, 9210593, 9419816, 9624146, 9716380 and 10 more].
PDE6D is in a complex with PDE6A; PDE6B; PDE6C; PDE6G.